Caption: Aβ1–42-activated cellular signaling pathways and AMY3 role in AD. AMY3 is a multimeric complex formed by CTR and RAMP3 (see also a). Direct activation of AMY3 with hAmylin and Aβ1–42 results in Gαs-mediated adenylate cyclase (AC) stimulation, with subsequent increase in cellular cAMP, stimulation of PKA R2, downstream activation of ERK1/2, and an increase transcription factor cFos expression. The observed cytosolic Ca2+ rise could be due to Gαq activation. Akt is also activated followed cAMP and PKA activation. The cytosolic Ca2+ changes could also contribute to Akt activation. Long term AMY3 activation could trigger an ERK1/2 pathway that may cause Ca2+ imbalance and perturb homeostasis of the endoplasmic reticulum (ER), leading to cell death. MI, mitochondria.
Paper: Amyloid β (Aβ) Peptide Directly Activates Amylin-3 Receptor Subtype by Triggering Multiple Intracellular Signaling Pathways. Wen Fu, et al. J Biol Chem. 2012 May 25;287(22):18820-18830. PMC3365692, F8
Pathway figure: AB1–42-activated cellular signaling pathways and AMY3 role in AD
